Organism: Homo sapiens

Steps, following the curated links (steps without a link are placed after those that make their inputs):

Step 1: Binding of IP3 to IP3 receptor
IP3R tetramer [platelet dense tubular network membrane] + IP3 [cytosol] → IP3R tetramer:I(1,4,5)P3:4xCa2+ [platelet dense tubular network membrane]
The IP3 receptor (IP3R) is an intracellular calcium release channel that mobilizes Ca2+ from internal stores in the ER to the cytoplasm. Though its activity is stimulated by IP3, the principal activator of the IP3R is Ca2+. This process of calcium-induced calcium release is central to the mechanism of Ca2+ signalling. The effect of cytosolic Ca2+ on IP3R is complex: it can be both stimulatory and inhibitory and can the effect varies between IP3R isoforms. In general, the IP3Rs have a bell-shaped Ca2+ dependence when treated with low concentrations of IP3; low concentrations of Ca2+ (100–300 nM) are stimulatory but above 300 nM, Ca2+ becomes inhibitory and switches the channel off. The stimulatory effect of IP3 is to relieve Ca2+ inhibition of the channel, enabling Ca2+ activation sites to gate it.
Functionally the IP3 receptor is believed to be tetrameric, with results indicating that the tetramer is composed of 2 pairs of protein isoforms.
Where:
  IP3R tetramer = complex of 4 IP3R subunits
  IP3R subunits = any of ITPR2, ITPR3, ITPR1
  IP3 = 1D-myo-inositol 1,4,5-trisphosphate(6-)
  IP3R tetramer:I(1,4,5)P3:4xCa2+ = complex of 4 Ca2+, IP3R tetramer, 4 I(1,4,5)P3
  I(1,4,5)P3 = 1D-myo-inositol 1,4,5-trisphosphate(6-)
References, PMID: 11413485, 17429043
Follows, from another pathway: PLC gamma 2-mediated PIP2 hydrolysis; Active PLCG1 hydrolyses PIP2; PLC-beta hydrolyses PIP2 to DAG and IP3; PLC beta-mediated PIP2 hydrolysis
Leads to: step 2

Step 2: Transport of Ca++ from platelet dense tubular system to cytoplasm
Ca2+ [platelet dense tubular network lumen] → Ca2+ [cytosol]
Catalyst: IP3R tetramer:I(1,4,5)P3:4xCa2+ [platelet dense tubular network membrane], calcium channel activity
The IP3 receptor (IP3R) is an intracellular calcium release channel that mobilizes Ca2+ from internal stores in the ER to the cytoplasm. Though its activity is stimulated by IP3, the principal activator of the IP3R is Ca2+. This process of calcium-induced calcium release is central to the mechanism of Ca2+ signalling. The effect of cytosolic Ca2+ on IP3R is complex: it can be both stimulatory and inhibitory and can the effect varies between IP3R isoforms. In general, the IP3Rs have a bell-shaped Ca2+ dependence when treated with low concentrations of IP3; low concentrations of Ca2+ (100–300 nM) are stimulatory but above 300 nM, Ca2+ becomes inhibitory and switches the channel off. The stimulatory effect of IP3 is to relieve Ca2+ inhibition of the channel, enabling Ca2+ activation sites to gate it.
Functionally the IP3 receptor is believed to be tetrameric, with results indicating that the tetramer is composed of 2 pairs of protein isoforms.
References, PMID: 1693919, 11413485, 17429043
Leads to: step 3
Leads on, in another pathway, to: Activation of conventional Protein Kinase C; Calcium binds calmodulin

Step 3: Calcium and Diacylglycerol activate CalDAG-GEFs (RasGRPs)
Ca2+ [cytosol] + DAG [plasma membrane] + CalDAG-GEFs [cytosol] → CalDAG-GEFs:DAG:Ca2+ [plasma membrane]
Calcium and DAG regulated guanine nucleotide exchange factors (CalDAG-GEFs, also called RasGRPs) contain a regulatory C1 diacylglycerol (DAG) -binding domain analogous to the C1 domain found in Protein Kinase C, and a pair of calcium-binding EF-hand domains. All forms show enhanced activity in response to DAG and bind calcium, but the effect of Ca2+ seems to differ between isoforms. CalDAG-GEFI exhibited additive enhancement of Rap1 activation in response to Ca2+ ionophore and phorbol ester (Kawasaki et al. 1998). RasGRP2, an isofom of CalDAG-GEFI with an alternatively spliced N-terminal extension, reported to target it to the plasma membrane, was stimulated by diacylglycerol but inhibited by calcium (Clyde-Smith et al. 2000). CalDAG-GEF II/RasGRP1 was additively stimulated by Ca2+ ionophore and phorbol ester.
CalDAG-GEFI was found to primarily target Rap1A and inhibit Ras-dependent activation of the Erk/MAP kinase cascade (Kawasaki et al. 1998). RasGRP2 selectively activated N- and Ki-Ras, but not Ha-Ras. It also had Rap1A stimulating activity, but less than CalDAG-GEFI. The difference in substrate specificity seen for these isoforms may be due to their different cellular locations, as prolonged exposure to phorbol esters, or growth in serum, resulted in localization of CalDAG-GEFI to the cell membrane and restoration of Ras exchange activity (Clyde-Smith et al. 2000). CalDAG-GEF II/RasGRP1 targeted Ras proteins rather than Rap (Kawasaki et al. 1998, Ebinu et al. 1998).
Mouse platelets that lack CalDAG-GEFI are severely compromised in integrin-dependent aggregation as a consequence of their inability to signal through CalDAG-GEFI to its target, the small GTPase Rap1 (Crittenden et al. 2004)
Where:
  DAG = 1,2-diacyl-sn-glycerol
  CalDAG-GEFs = any of RASGRP2, RASGRP1
  CalDAG-GEFs:DAG:Ca2+ = complex of Ca2+, DAG, CalDAG-GEFs
References, PMID: 15334074, 15221855, 10918068, 9582122
Follows, from another pathway: PLC gamma 2-mediated PIP2 hydrolysis; PLC-beta hydrolyses PIP2 to DAG and IP3; PLC beta-mediated PIP2 hydrolysis
Leads on, in another pathway, to: Activation of Rap1 by membrane-associated GEFs; Activation of Rap1 by cytosolic GEFs

Step 4: DAG activation of TRPC channels
DAG + TRPC3/6/7 → DAG-activated TRPC3/6/7
Compartment: plasma membrane
TRPC3, 6 and 7 are non-selective cation channels that are activated by diacylglycerol (DAG) independently of protein kinase C activation by DAG. By analogy with the structures of voltage-regulated calcium channels, TRPC channels are probably tetramers of TRPC protein; heterotetramers within the 3/6/7 group have been observed.
Where:
  TRPC3/6/7 = any of TRPC3(1-848), TRPC7, TRPC6
  DAG-activated TRPC3/6/7 = complex of DAG, TRPC3/6/7
References, PMID: 11805119, 8986787, 12765690, 9930701, 12032305, 10488066
Follows, from another pathway: PLC gamma 2-mediated PIP2 hydrolysis; PLC-beta hydrolyses PIP2 to DAG and IP3; PLC beta-mediated PIP2 hydrolysis
Leads on, in another pathway, to: Cation influx mediated by TRPC3/6/7

Step 5: Activation of Protein Kinase C novel isoforms
DAG [plasma membrane] + Protein kinase C, novel isoforms [cytosol] → Protein kinase C, novel isoforms:DAG [plasma membrane]
Activation of the novel Protein Kinase C (nPKC) isoforms (delta, epsilon, eta and theta) requires binding to the membrane lipid diacylglycerol (DAG). nPKC activation is sensitive to DAG concentration.
Where:
  Protein kinase C, novel isoforms = any of PRKCD, PRKCE, PRKCH, PRKCQ
  Protein kinase C, novel isoforms:DAG = complex of DAG, Protein kinase C, novel isoforms
References, PMID: 9601053, 19033211
Follows, from another pathway: PLC gamma 2-mediated PIP2 hydrolysis; PLC-beta hydrolyses PIP2 to DAG and IP3; PLC beta-mediated PIP2 hydrolysis

Step 6: DAG kinase produces phosphatidic acid from DAG
DAG [plasma membrane] + ATP [cytosol] → ADP [cytosol] + 1,2-daG3P [cytosol]
Catalyst: Diacylglycerol kinase [plasma membrane], ATP-dependent diacylglycerol kinase activity (EC 2.7.1.107)
Diacylglycerol kinases (DGKs) are intracellular lipid kinases that use ATP to phosphorylate diacylglycerol (DAG)., generating phosphatidic acid (PA). This lowers membrane DAG levels, regulating signalling proteins that require DAG for membrane association such as Protein Kinase C. PA is a signalling molecule that regulates Raf-1 and PKC zeta, and a substrate for the resynthesis of phosphatidylinositol.
Where:
  1,2-daG3P = 1,2-diacyl-sn-glycerol 3-phosphate(2-)
  Diacylglycerol kinase = any of DGKA, DGKB, DGKD, DGKE, DGKH, DGKG, DGKI, DGKK, DGKQ, DGKZ
References, PMID: 8626548, 18062770, 2175712, 11080611
Follows, from another pathway: PLC gamma 2-mediated PIP2 hydrolysis; PLC-beta hydrolyses PIP2 to DAG and IP3; PLC beta-mediated PIP2 hydrolysis

Members (sub-pathways included) (27): ABHD12, ABHD6, DAGLA, DAGLB, DGKA, DGKB, DGKD, DGKE, DGKG, DGKH, DGKI, DGKK, DGKQ, DGKZ, ITPR1, ITPR2, ITPR3, MGLL, PRKCD, PRKCE, PRKCH, PRKCQ, RASGRP1, RASGRP2, TRPC3, TRPC6, TRPC7

Name of the pathway: Effects of PIP2 hydrolysis
Reactome R-HSA-114508

Parent pathway: Platelet activation, signaling and aggregation; G alpha (q) signalling events
Child pathways:
- Arachidonate production from DAG

Hydrolysis of phosphatidyl inositol-bisphosphate (PIP2) by phospholipase C (PLC) produces diacylglycerol (DAG) and inositol triphosphate (IP3). Both are potent second messengers. IP3 diffuses into the cytosol, but as DAG is a hydrophobic lipid it remains within the plasma membrane. IP3 stimulates the release of calcium ions from the smooth endoplasmic reticulum, while DAG activates the conventional and unconventional protein kinase C (PKC) isoforms, facilitating the translocation of PKC from the cytosol to the plasma membrane. The effects of DAG are mimicked by tumor-promoting phorbol esters. DAG is also a precursor for the biosynthesis of prostaglandins, the endocannabinoid 2-arachidonoylglycerol and an activator of a subfamily of TRP-C (Transient Receptor Potential Canonical) cation channels 3, 6, and 7.
References, PMID: 9601053, 17157506